Folate biosynthesis in Synechocystis sp. PCC 6803
Subsystem of iJN678, a genome-scale metabolic model of Synechocystis sp. PCC 6803. It holds 15 reactions and 7 genes.

reaction | equation | compartment | EC | gene rule | PMID
GTPCI: GTP cyclohydrolase I | GTP + H2O -> 2-Amino-4-hydroxy-6-(erythro-1,2,3-trihydroxypropyl)dihydropteridine triphosphate + Formate + H+ | cytosol | 3.5.4.16 | folE | -
DNTPPA: Dihydroneopterin triphosphate pyrophosphatase | 2-Amino-4-hydroxy-6-(erythro-1,2,3-trihydroxypropyl)dihydropteridine triphosphate + H2O -> Dihydroneopterin monophosphate + H+ + Diphosphate | cytosol | 3.6.1.67 | - | -
DNMPPA: Dihydroneopterin monophosphate dephosphorylase | Dihydroneopterin monophosphate + H2O -> Dihydroneopterin + Phosphate | cytosol | 3.6.1.- | - | -
DHNPA_1: Dihydroneopterin aldolase | Dihydroneopterin -> 2 Amino 4 hydroxy 6 hydroxymethyl 7 8 dihydropteridine + Glycolaldehyde | cytosol | - | slr1626 | -
HPPK: 2-amino-4-hydroxy-6-hydroxymethyldihydropteridine diphosphokinase | 2 Amino 4 hydroxy 6 hydroxymethyl 7 8 dihydropteridine + ATP -> 2 Amino 4 hydroxy 6 hydroxymethyl 7 8 dihydropteridine diphosphate + AMP + H+ | cytosol | - | folK | -
FOLD3: Dihydropteroate synthase | 2 Amino 4 hydroxy 6 hydroxymethyl 7 8 dihydropteridine diphosphate + 4-Aminobenzoate -> Dihydropteroate + Diphosphate | cytosol | 2.5.1.15 | folK | -
DHFS: Dihydrofolate synthase | ATP + Dihydropteroate + L-Glutamate -> ADP + 7,8-Dihydrofolate + H+ + Phosphate | cytosol | 6.3.2.12, 6.3.2.17 | folP | -
DHFR: Dihydrofolate reductase | 7,8-Dihydrofolate + H+ + Nicotinamide adenine dinucleotide phosphate - reduced <-> Nicotinamide adenine dinucleotide phosphate + 5,6,7,8-Tetrahydrofolate | cytosol | 1.5.1.3 | - | -
FTHFLi: Formate-tetrahydrofolate ligase | ATP + Formate + 5,6,7,8-Tetrahydrofolate -> 10-Formyltetrahydrofolate + ADP + Phosphate | cytosol | 6.3.4.3 | - | -
THFGLUS: TetrahydrofolateL glutamate gamma ligase  ADP forming | ATP + L-Glutamate + 5,6,7,8-Tetrahydrofolate <-> ADP + H+ + Phosphate + Tetrahydrofolyl Glu 2 | cytosol | 6.3.2.17 | folC | -
PTHPS: 6-pyruvoyltetrahydropterin synthase | 2-Amino-4-hydroxy-6-(erythro-1,2,3-trihydroxypropyl)dihydropteridine triphosphate -> 6-Pyruvoyl-5,6,7,8-tetrahydropterin + Inorganic triphosphate | cytosol | 4.2.3.12 | folC | -
MTHFR2: 5,10-methylenetetrahydrofolate reductase (NADH) | 2 H+ + 5,10-Methylenetetrahydrofolate + Nicotinamide adenine dinucleotide - reduced -> 5-Methyltetrahydrofolate + Nicotinamide adenine dinucleotide | cytosol | 1.5.1.20 | - | -
MTHFD2i: Methylenetetrahydrofolate dehydrogenase  NAD | 5,10-Methylenetetrahydrofolate + Nicotinamide adenine dinucleotide -> 5,10-Methenyltetrahydrofolate + Nicotinamide adenine dinucleotide - reduced | cytosol | 1.5.1.15 | fabG | -
ADCS: 4-amino-4-deoxychorismate synthase | Chorismate + L-Glutamine -> 4-amino-4-deoxychorismate + L-Glutamate | cytosol | 2.6.1.85 | - | -
ADCL: 4-aminobenzoate synthase | 4-amino-4-deoxychorismate -> 4-Aminobenzoate + H+ + Pyruvate | cytosol | 4.1.3.38 | slr0887 | -